a holo-[CmlP-peptidyl-carrier protein] (cpd49010) in ModelSEED biochemistry

formula C14H26N3O8PR2S, charge 0; SMILES *[NH2+][C@@H](COP(=O)([O-])OCC(C)(C)[C@@H](O)C(=O)NCCC(=O)NCCS)C(*)=O

MetaCyc holo-CmlP-Peptidyl-Carrier-Proteins

Formed in:
- 2 H+ + 2 NADH-P-OR-NOP + O-(S-(2R)-2-(4-aminophenyl)-L-serylpantetheine-4'-phosphoryl)serine residue <=> 2 NAD-P-OR-NOP + (1R,2R)-2-amino-1-(4-aminophenyl)propane-1,3-diol + a holo-[CmlP-peptidyl-carrier protein] (rxn57437)
Consumed in:
- ATP + p-Aminophenylalanine + a holo-[CmlP-peptidyl-carrier protein] <=> PPi + AMP + O-(S-4-amino-L-phenylalanylpantetheine-4'-phosphoryl)serine residue (rxn58059)